Depletion, GSH
Key event 130, AOP-Wiki

Level of organisation: Cellular
Cell type: eukaryotic cell
Organ: liver
Component: process abnormal glutathione level (MP:0012603), object glutathione (CHEBI:16856), action decreased
Upstream events: Conjugation, GSH
Downstream events: Increase, Reactive oxygen species
Taxa (evidence): Vertebrates (high)
Life stages: All life stages (high)
Sex: Unspecific (high)

Part of:
- Glutathione conjugation leading to reproductive dysfunction via oxidative stress (AOP 492, as key event)

How it works:
GSH depletion is commonly observed in different types of organs and cells (Deneke and Fanburg 1989; Lushchak 2012; Aquilano, Baldelli, and Ciriolo 2014). One of the main roles of this antioxidant is to sequester free radicals in order to prevent cell damage. A decline in GSH levels has been thoroughly related to the increase of reactive oxygen species, as well as to lipid peroxides, culminating in tissue oxidative stress (Comporti et al. 1991; Martin and Teismann 2009; Lushchak 2012; Aquilano, Baldelli, and Ciriolo 2014).

How it is measured or detected:
- Photocolorimetric assays (Rahman 2007; Massarsky, Kozal, and Di Giulio 2017),
- HPLC (Afzal et al. 2002; J. Liu et al. 2010)
- Through commercial kits purchased from specialized companies.

Taxonomic applicability:
Plausible domain of applicability
Taxonomic applicability: The GSH depletion is known to occur in eukaryotic cells.
Life stage applicability: GSH depletion can be measured at any stage of life.
Sex applicability: GSH depletion can be measured in both male and female species.

References:
Deneke, S. M., and B. L. Fanburg. 1989. “Regulation of Cellular Glutathione.” The American Journal of Physiology 257 (4 Pt 1): L163–73.
Lushchak, Volodymyr I. 2012. “Glutathione Homeostasis and Functions: Potential Targets for Medical Interventions.” Journal of Amino Acids 2012 (February): 736837.
Aquilano, Katia, Sara Baldelli, and Maria R. Ciriolo. 2014. “Glutathione: New Roles in Redox Signaling for an Old Antioxidant.” Frontiers in Pharmacology 5 (August): 196.
Comporti, M., E. Maellaro, B. Del Bello, and A. F. Casini. 1991. “Glutathione Depletion: Its Effects on Other Antioxidant Systems and Hepatocellular Damage.” Xenobiotica; the Fate of Foreign Compounds in Biological Systems 21 (8): 1067–76.
Martin, Heather L., and Peter Teismann. 2009. “Glutathione--a Review on Its Role and Significance in Parkinson’s Disease.” FASEB Journal: Official Publication of the Federation of American Societies for Experimental Biology 23 (10): 3263–72.
Rahman, Khalid. 2007. “Studies on Free Radicals, Antioxidants, and Co-Factors.” Clinical Interventions in Aging 2 (2): 219–36.
Massarsky, Andrey, Jordan S. Kozal, and Richard T. Di Giulio. 2017. “Glutathione and Zebrafish: Old Assays to Address a Current Issue.” Chemosphere 168 (February): 707–15.
Afzal, Mohammed, Aqeela Afzal, Andrew Jones, and Donald Armstrong. 2002. “A Rapid Method for the Quantification of GSH and GSSG in Biological Samples.” Methods in Molecular Biology 186: 117–22.
Liu, Jiaofang, Chunyan Bao, Xinhua Zhong, Chunchang Zhao, and Linyong Zhu. 2010. “Highly Selective Detection of Glutathione Using a Quantum-Dot-Based OFF–ON Fluorescent Probe.” Chemical Communications 46 (17): 2971–73